Relations of Homo sapiens POU3F2 in Comparative Toxicogenomics Database, through Pathway Commons
This database curates links between chemicals and genes. Its gene-to-gene pairs are inferred by rule, often only because both genes are linked to the same chemical, so the cited papers may not show a direct effect.

POU3F2 has its expression controlled by NOG [PMID 27188386].
POU3F2 is affected by Copper [PMID 20971185]; FR900359 [PMID 37730182]; Flavonoids analog [PMID 15465739]; N-methyl-4-phenylpyridinium [PMID 24810058]; Resveratrol [PMID 23557933]; Silver [PMID 26551752]; aflatoxin B1 [PMID 27153756]; benzo[a]pyrene [PMID 27901495]; butanal [PMID 26079696]; copper(II) sulfate [PMID 19549813]; dorsomorphin [PMID 27188386]; entinostat [PMID 26272509]; lead(0) [PMID 28903495]; mercury dibromide [PMID 26272509, 27188386]; methylmercury chloride [PMID 28001369]; p-chloromercuribenzoic acid [PMID 26272509, 27188386]; polyphenol [PMID 15465739]; rotenone [PMID 29955902]; temozolomide [PMID 31758290]; trichostatin A [PMID 15901671, 24935251, 26272509, 27188386]; valproic acid [PMID 25979313, 28001369].